H2S metabolism
Hydrogen sulfide signaling in mitochondria and disease. Brennah Murphy, et al. FASEB J. 2019 Dec;33(12):13098-13125. PMC6894098, F2

H2S metabolism. H2S can be metabolized via oxidation or methylation, occurring in the mitochondria and cytoplasm, respectively. However, H2S oxidation is thought to be the primary clearance pathway. During H2S oxidation, H2S is oxidized by SQR, thus forming a persulfide. This persulfide is further oxidized by ETHE1 to generate SO32−, which is converted to SO42− and S2O32− by sulfite oxidase and rhodanese, respectively. SO42− and S2O32− are then excreted into the urine and cleared from the body. Electrons released by H2S oxidation by SQR are captured by ubiquinone and transferred to the ETC at the levels of complex III. During H2S methylation, H2S is converted into CH4S and (CH3)2S via S-methyltransferase (TMT). (CH3)2S can also be further metabolized by rhodanese to generate SO42−, which is excreted as waste through the urine. Cyt c, cytochrome c.
